Zur regulon
Psychromonas sp. CNPT3, RegPrecise 3

Biological process: Zinc homeostasis
Effector: Zinc ion, (Zn2+)
Regulator family: FUR
Regulator locus tag: PCNPT3_12907
Regulog: Zur - Psychromonadaceae/Aeromonadales
Regulator type: Transcription factor
Regulation mode: repressor
Size: 3 genes in 2 operons
Method: comparative genomics reconstruction; positions are relative to the first gene's start codon

Regulated operons:
- zip. Site: TTTTTGTTATATTATAACACTTT at -55 (score 5). Genes: zip (PCNPT3_01665): Predicted zinc transporter, ZIP family.
- rpmE-rpmJ. Site: TAAGTGTTATGTTATAACATAAC at -37 (score 7.1). Genes: rpmE (PCNPT3_03847): LSU ribosomal protein L31p; rpmJ (PCNPT3_03852): 50S ribosomal protein L36.
